ynjF, CDP-alcohol phosphatidyltransferase family inner membrane protein (Escherichia coli K-12)

Lipid-related gene in the LIPID MAPS Proteome Database (LMP007722). Gene ID 946221. UniProt P76226.

Synonyms: ECK1756; JW1747
Similarity: Belongs to the CDP-alcohol phosphatidyltransferase class-I family. {ECO:0000305}.
Subcellular Location: Cell inner membrane; Multi-pass membrane protein.
GO function: phosphotransferase activity, for other substituted phosphate groups (IEA)
GO process: phospholipid biosynthetic process (IEA)
GO component: integral component of membrane (IEA); plasma membrane (IEA)
Domains: CDP-alcohol phosphatidyltransferase